Enzyme: CDK16
Organism: Homo sapiens
Modification: phosphorylation
Protein name: Cyclin-dependent kinase 16

Substrates and sites (the sources may list a subunit or partner of the modifying enzyme):
- AMPH: Ser272 [HPRD, PhosphoSite, phosphoELM]; Ser276 [HPRD, PhosphoSite, phosphoELM]; Ser285 [HPRD, PhosphoSite, phosphoELM]
- CCNY: Ser336 [PhosphoSite, RLIMS-P, Sparser; PMID 26205494]
- CDK16: Ser138 [HPRD, KEA; PMID 17192257, 18212344, 18669648, 18691976, 19413330]; Ser144 [HPRD; PMID 17192257, 18212344, 18669648, 18691976, 19413330]; Ser169 [HPRD, PhosphoSite, phosphoELM]; Ser212 [HPRD, PhosphoSite, phosphoELM]; Ser336 [SIGNOR; PMID 32723157]
- CDKN1B: Ser10 [PhosphoSite, REACH, RLIMS-P, SIGNOR, Sparser; PMID 25205104, 25790448, 27351680, 29629337, 32086342]
- CSNK2A1: Thr344 [HPRD, PhosphoSite, phosphoELM]; Thr360 [HPRD, PhosphoSite, phosphoELM]; Ser362 [HPRD, PhosphoSite, phosphoELM]; Ser370 [HPRD, PhosphoSite, phosphoELM]
- CSNK2B: Ser209 [HPRD, PhosphoSite, phosphoELM]
- DAB1: Ser491 [HPRD, PhosphoSite, phosphoELM]; Ser515 [HPRD, phosphoELM]
- ESR1: Ser104 [HPRD, PhosphoSite, phosphoELM]; Ser106 [HPRD, PhosphoSite, phosphoELM]
- FZR1: Ser151 [HPRD, PhosphoSite, phosphoELM]; Ser163 [HPRD, PhosphoSite, phosphoELM]
- GRIN2A: Ser1232 [HPRD, phosphoELM]
- KIF11: Thr926 [HPRD, PhosphoSite, phosphoELM]
- LMNA: Thr19 [HPRD, PhosphoSite, phosphoELM]; Ser22 [HPRD, PhosphoSite, phosphoELM]
- LMNB1: Ser23 [HPRD, PhosphoSite, phosphoELM]; Ser393 [HPRD, PhosphoSite, phosphoELM]
- MAP2K1: Thr286 [HPRD, PhosphoSite, phosphoELM]
- MAPT: Ser537 [HPRD, PhosphoSite, phosphoELM]; Thr540 [HPRD, PhosphoSite, phosphoELM]; Thr547 [HPRD, PhosphoSite, phosphoELM]; Thr552 [HPRD, PhosphoSite, phosphoELM]; Thr566 [HPRD, PhosphoSite, phosphoELM]; Ser570 [HPRD, PhosphoSite, phosphoELM]; Thr708 [HPRD, PhosphoSite, phosphoELM]; Ser731 [HPRD, PhosphoSite, phosphoELM]; Ser739 [HPRD, PhosphoSite, phosphoELM]
- MIR9-1HG: Ser60 [phosphoELM]
- MYOD1: Ser201 [phosphoELM]
- NES: Thr315 [HPRD, PhosphoSite, phosphoELM]; Thr1299 [HPRD, phosphoELM]
- NSF: Ser569 [KEA, REACH, SIGNOR, Sparser; PMID 16461345, 21982980, 22796189, 26758690]
- PAK1: Thr212 [HPRD, PhosphoSite, phosphoELM]
- PPP1CA: Thr331 [HPRD, PhosphoSite, phosphoELM]
- PPP1R1B: Thr75 [HPRD, PhosphoSite, phosphoELM]
- PRC1: Thr481 [PhosphoSite, REACH, SIGNOR; PMID 30992425, 35449080]
- PRKAR1A: Ser83 [PhosphoSite, SIGNOR; PMID 25605337]
- PSEN1: Thr354 [HPRD, PhosphoSite, phosphoELM]
- PTPN1: Ser386 [HPRD, PhosphoSite, phosphoELM]
- RAB4A: Ser204 [HPRD, PhosphoSite, phosphoELM]
- RB1: Ser249 [HPRD, PhosphoSite, phosphoELM]; Thr252 [HPRD, PhosphoSite, phosphoELM]; Thr373 [HPRD, PhosphoSite, phosphoELM]; Ser807 [HPRD, PhosphoSite, phosphoELM]; Ser811 [HPRD, PhosphoSite, phosphoELM]
- RBL2: Ser413 [HPRD, PhosphoSite, phosphoELM]; Thr417 [HPRD, PhosphoSite, phosphoELM]; Thr642 [HPRD, PhosphoSite, phosphoELM]; Ser662 [HPRD, PhosphoSite, phosphoELM]; Ser688 [HPRD, PhosphoSite, phosphoELM]; Thr694 [HPRD, PhosphoSite, phosphoELM]; Ser1044 [HPRD, PhosphoSite, phosphoELM]; Ser1068 [HPRD, PhosphoSite, phosphoELM]; Ser1080 [HPRD, PhosphoSite, phosphoELM]; Thr1097 [HPRD, PhosphoSite, phosphoELM]; Ser1112 [HPRD, PhosphoSite, phosphoELM]
- SRC: Ser75 [HPRD, PhosphoSite, phosphoELM]
- STMN1: Ser38 [HPRD, PhosphoSite, phosphoELM]
- SYN1: Ser551 [HPRD, PhosphoSite, phosphoELM]
- TP53: Ser33 [HPRD, PhosphoSite, phosphoELM]; Ser315 [REACH, RLIMS-P, SIGNOR, Sparser; PMID 29344296]